Target: H1-5
Organism: Homo sapiens
Identifier: P16401
Protein name: Histone H1.5

Regulation collected from pathway and interaction resources:
1. CDK2 (Cyclin-dependent kinase 2) activates H1-5 [BioGRID, HINT, HPRD, NetworKIN, PhosphoPoint, Wang; PMID 14612406, 15607961, 15753125, 11259605, 11980914, 14681231, 14701826, 15169570, 15514162, 15670215, 15800615, 16191191, 16205633, 16762841, 17671428, 7629134, 17570479]
2. GSK3B (Glycogen synthase kinase-3 beta) activates H1-5 [HPRD, PhosphoSite, SIGNOR, Sparser, iPTMnet; PMID 19136008, 19609548]
3. MELK (Maternal embryonic leucine zipper kinase) acts on H1-5 [HPRD, PhosphoPoint; PMID 16216881]
4. RPS6KA5 (Ribosomal protein S6 kinase alpha-5) acts on H1-5 [HPRD, PhosphoPoint; PMID 9873047]
5. Signalling regulators without a cited paper, each inhibits H1-5: PDGFB [Wang]
6. FOXP3 (Forkhead box protein P3) induces transcription of H1-5 [ExTRI, HTRIdb; PMID 21654845, 20554955]
7. RB1 (Retinoblastoma-associated protein) induces transcription of H1-5 [TFactS; PMID 10958660]
8. Phosphorylation at Thr11 by GSK3B [HPRD, PhosphoSite, SIGNOR, Sparser; PMID 19136008]
9. Binding partners, no direction known: CAD [Cui2007, Wang]; CCNE1 [BioGRID, HINT; PMID 19318554, 15514162, 15670215, 8662825]; HMGB2 [Cui2007, Wang]; L3MBTL1 [HINT, HPRD; PMID 18042461, 17540172]

Intercellular roles and location: intracellular